Ortholog: indole-2-monooxygenase
KEGG ortholog K13223
Symbol: BX2, CYP71C4, CYP71C9
EC: 1.14.14.153

## Reactions catalysed
  Indole + [Reduced NADPH---hemoprotein reductase] + Oxygen <=> Indolin-2-one + [Oxidized NADPH---hemoprotein reductase] + H2O (R07403)

## Pathways
  Benzoxazinoid biosynthesis (map00402)
  Biosynthesis of various plant secondary metabolites (map00999)
  Metabolic pathways (map01100)
  Biosynthesis of secondary metabolites (map01110)

## Modules
  Benzoxazinoid biosynthesis, indoleglycerol phosphate => DIMBOA-glucoside (M00952)

## Functional classification
  KEGG Orthology (KO) > Brite Hierarchies > Protein families: metabolism > Cytochrome P450
  Enzymes > 1. Oxidoreductases > 1.14  Acting on paired donors, with incorporation or reduction of molecular oxygen > 1.14.14  With reduced flavin or flavoprotein as one donor, and incorporation of one atom of oxygen into the other donor > 1.14.14.153  indole-2-monooxygenase
  Cytochrome P450 > Cytochrome P450, plant type > CYP71 family

## References
  Frey M et al. Analysis of a chemical plant defense mechanism in grasses. Science 277:696-9 (1997) PMID:9235894 [CYP71C4]
  Frey M et al. Expression of a cytochrome P450 gene family in maize. Mol Gen Genet 246:100-9 (1995) PMID:7823905
  Nomura T et al. Molecular characterization and chromosomal localization of cytochrome P450 genes involved in the biosynthesis of cyclic hydroxamic acids in hexaploid wheat. Mol Genet Genomics 267:210-7 (2002) PMID:11976964 [CYP71C9]
